Arsenic (part 6 of 41)
Homo sapiens, Comparative Toxicogenomics Database, MeSH D001151

- [sodium arsenite results in increased abundance of Arsenic] which results in increased expression of BLOC1S2 mRNA (PMID 39836092)
- [[sodium arsenite results in increased abundance of Arsenic] co-treated with [manganese chloride results in increased abundance of Manganese]] results in increased expression of BLOC1S3 mRNA (PMID 39836092)
- [sodium arsenite results in increased abundance of Arsenic] which results in increased expression of BLOC1S3 mRNA (PMID 39836092)
- [sodium arsenite results in increased abundance of Arsenic] which results in increased expression of BLOC1S6 mRNA (PMID 39836092)
- [sodium arsenite results in increased abundance of Arsenic] which results in decreased expression of BLTP1 mRNA (PMID 39836092)
- [sodium arsenite results in increased abundance of Arsenic] which results in decreased expression of BLVRA mRNA (PMID 39836092)
- [sodium arsenite results in increased abundance of Arsenic] which results in increased expression of BLVRB mRNA (PMID 39836092)
- [[sodium arsenite results in increased abundance of Arsenic] co-treated with [manganese chloride results in increased abundance of Manganese]] results in increased expression of BMAL2 mRNA (PMID 39836092)
- [[sodium arsenite results in increased abundance of Arsenic] co-treated with [manganese chloride results in increased abundance of Manganese]] results in decreased expression of BMERB1 mRNA (PMID 39836092)
- [sodium arsenite results in increased abundance of Arsenic] which results in decreased expression of BMERB1 mRNA (PMID 39836092)
- [sodium arsenite results in increased abundance of Arsenic] which results in decreased expression of BMP1 mRNA (PMID 39836092)
- [sodium arsenate results in increased abundance of Arsenic] which results in decreased expression of BMP4 mRNA (PMID 32525701)
- [sodium arsenite results in increased abundance of Arsenic] which results in decreased expression of BMP4 mRNA (PMID 39836092)
- [[sodium arsenite results in increased abundance of Arsenic] co-treated with [manganese chloride results in increased abundance of Manganese]] results in decreased expression of BMPR1A mRNA (PMID 39836092)
- [sodium arsenite results in increased abundance of Arsenic] which results in decreased expression of BMPR1A mRNA (PMID 39836092)
- [[sodium arsenite results in increased abundance of Arsenic] co-treated with [manganese chloride results in increased abundance of Manganese]] results in decreased expression of BMPR2 mRNA (PMID 39836092)
- [sodium arsenite results in increased abundance of Arsenic] which results in increased expression of BMS1 mRNA (PMID 39836092)
- [[sodium arsenite results in increased abundance of Arsenic] co-treated with [manganese chloride results in increased abundance of Manganese]] results in increased expression of BNC1 mRNA (PMID 39836092)
- [[sodium arsenite results in increased abundance of Arsenic] co-treated with [manganese chloride results in increased abundance of Manganese]] results in decreased expression of BNC2 mRNA (PMID 39836092)
- [sodium arsenite results in increased abundance of Arsenic] which results in decreased expression of BNC2 mRNA (PMID 39836092)
- [[sodium arsenite results in increased abundance of Arsenic] co-treated with [manganese chloride results in increased abundance of Manganese]] results in increased expression of BNIP3 mRNA (PMID 39836092)
- [sodium arsenate results in increased abundance of Arsenic] which results in decreased expression of BNIPL mRNA (PMID 32525701)
- [[sodium arsenite results in increased abundance of Arsenic] co-treated with [manganese chloride results in increased abundance of Manganese]] results in decreased expression of BOD1L1 mRNA (PMID 39836092)
- [sodium arsenite results in increased abundance of Arsenic] which results in decreased expression of BOD1L1 mRNA (PMID 39836092)
- [sodium arsenite results in increased abundance of Arsenic] which results in decreased expression of BOK mRNA (PMID 39836092)
- BORCS7 gene SNP results in decreased metabolism of Arsenic (PMID 32433756)
- [sodium arsenite results in increased abundance of Arsenic] which results in increased expression of BORCS7-ASMT mRNA (PMID 39836092)
- [sodium arsenite results in increased abundance of Arsenic] which results in increased expression of BPGM mRNA (PMID 39836092)
- [sodium arsenate results in increased abundance of Arsenic] which results in decreased expression of BPIFC mRNA (PMID 32525701)
- [[sodium arsenite results in increased abundance of Arsenic] co-treated with [manganese chloride results in increased abundance of Manganese]] results in increased expression of BPNT1 mRNA (PMID 39836092)
- [sodium arsenite results in increased abundance of Arsenic] which results in increased expression of BPNT1 mRNA (PMID 39836092)
- [[sodium arsenite results in increased abundance of Arsenic] co-treated with [manganese chloride results in increased abundance of Manganese]] results in decreased expression of BRCA1 mRNA (PMID 39836092)
- [sodium arsenite results in increased abundance of Arsenic] which results in decreased expression of BRD1 mRNA (PMID 39836092)
- [sodium arsenite results in increased abundance of Arsenic] which results in decreased expression of BRD9 mRNA (PMID 39836092)
- [[sodium arsenite results in increased abundance of Arsenic] co-treated with [manganese chloride results in increased abundance of Manganese]] results in increased expression of BRF2 mRNA (PMID 39836092)
- [sodium arsenite results in increased abundance of Arsenic] which results in decreased expression of BRF2 mRNA (PMID 39836092)
- [sodium arsenite results in increased abundance of Arsenic] which results in increased expression of BRSK2 mRNA (PMID 39836092)
- [sodium arsenite results in increased abundance of Arsenic] which results in decreased expression of BSCL2 mRNA (PMID 39836092)
- [[sodium arsenite results in increased abundance of Arsenic] co-treated with [manganese chloride results in increased abundance of Manganese]] results in increased expression of BSDC1 mRNA (PMID 39836092)
- [sodium arsenite results in increased abundance of Arsenic] which results in increased expression of BSDC1 mRNA (PMID 39836092)
- [[sodium arsenite results in increased abundance of Arsenic] co-treated with [manganese chloride results in increased abundance of Manganese]] results in decreased expression of BTAF1 mRNA (PMID 39836092)
- [sodium arsenite results in increased abundance of Arsenic] which results in decreased expression of BTAF1 mRNA (PMID 39836092)
- [[sodium arsenite results in increased abundance of Arsenic] co-treated with [manganese chloride results in increased abundance of Manganese]] results in decreased expression of BTBD2 mRNA (PMID 39836092)
- [sodium arsenite results in increased abundance of Arsenic] which results in decreased expression of BTBD2 mRNA (PMID 39836092)
- [[sodium arsenite results in increased abundance of Arsenic] co-treated with [manganese chloride results in increased abundance of Manganese]] results in decreased expression of BTBD3 mRNA (PMID 39836092)
- [sodium arsenite results in increased abundance of Arsenic] which results in decreased expression of BTBD3 mRNA (PMID 39836092)
- [[sodium arsenite results in increased abundance of Arsenic] co-treated with [manganese chloride results in increased abundance of Manganese]] results in decreased expression of BTBD6 mRNA (PMID 39836092)
- [[sodium arsenite results in increased abundance of Arsenic] co-treated with [manganese chloride results in increased abundance of Manganese]] results in decreased expression of BTBD9 mRNA (PMID 39836092)
- [sodium arsenite results in increased abundance of Arsenic] which results in decreased expression of BTD mRNA (PMID 39836092)
- [Palmitic Acid co-treated with Arsenic] affects the expression of BTG2 mRNA (PMID 33736254)
- [[sodium arsenite results in increased abundance of Arsenic] co-treated with [manganese chloride results in increased abundance of Manganese]] results in increased expression of BTN2A1 mRNA (PMID 39836092)
- [sodium arsenite results in increased abundance of Arsenic] which results in increased expression of BTN2A1 mRNA (PMID 39836092)
- [sodium arsenite results in increased abundance of Arsenic] which results in increased expression of BTN2A2 mRNA (PMID 39836092)
- [[sodium arsenite results in increased abundance of Arsenic] co-treated with [manganese chloride results in increased abundance of Manganese]] results in decreased expression of BTN3A1 mRNA (PMID 39836092)
- [[sodium arsenite results in increased abundance of Arsenic] co-treated with [manganese chloride results in increased abundance of Manganese]] results in decreased expression of BTN3A2 mRNA (PMID 39836092)
- [sodium arsenite results in increased abundance of Arsenic] which results in decreased expression of BTN3A2 mRNA (PMID 39836092)
- [sodium arsenite results in increased abundance of Arsenic] which results in decreased expression of BTN3A3 mRNA (PMID 39836092)
- [[sodium arsenite results in increased abundance of Arsenic] co-treated with [manganese chloride results in increased abundance of Manganese]] results in decreased expression of BUD13 mRNA (PMID 39836092)
- [sodium arsenite results in increased abundance of Arsenic] which results in decreased expression of BUD13 mRNA (PMID 39836092)
- [[sodium arsenite results in increased abundance of Arsenic] co-treated with [manganese chloride results in increased abundance of Manganese]] results in increased expression of BUD23 mRNA (PMID 39836092)
- [sodium arsenite results in increased abundance of Arsenic] which results in increased expression of BUD23 mRNA (PMID 39836092)
- [[sodium arsenite results in increased abundance of Arsenic] co-treated with [manganese chloride results in increased abundance of Manganese]] results in increased expression of BUD31 mRNA (PMID 39836092)
- [sodium arsenite results in increased abundance of Arsenic] which results in increased expression of BYSL mRNA (PMID 39836092)
- [[sodium arsenite results in increased abundance of Arsenic] co-treated with [manganese chloride results in increased abundance of Manganese]] results in decreased expression of C10ORF95-AS1 mRNA (PMID 39836092)
- [[sodium arsenite results in increased abundance of Arsenic] co-treated with [manganese chloride results in increased abundance of Manganese]] results in increased expression of C12ORF43 mRNA (PMID 39836092)
- [sodium arsenite results in increased abundance of Arsenic] which results in increased expression of C12ORF43 mRNA (PMID 39836092)
- [sodium arsenite results in increased abundance of Arsenic] which results in increased expression of C16ORF87 mRNA (PMID 39836092)
- [[sodium arsenite results in increased abundance of Arsenic] co-treated with [manganese chloride results in increased abundance of Manganese]] results in decreased expression of C18ORF54 mRNA (PMID 39836092)
- [sodium arsenite results in increased abundance of Arsenic] which results in decreased expression of C18ORF54 mRNA (PMID 39836092)
- [sodium arsenite results in increased abundance of Arsenic] which results in increased expression of C1D mRNA (PMID 39836092)
- [sodium arsenite results in increased abundance of Arsenic] which results in increased expression of C1ORF159 mRNA (PMID 39836092)
- [sodium arsenite results in increased abundance of Arsenic] which results in decreased expression of C1ORF174 mRNA (PMID 39836092)
- [[sodium arsenite results in increased abundance of Arsenic] co-treated with [manganese chloride results in increased abundance of Manganese]] results in decreased expression of C1ORF21 mRNA (PMID 39836092)
- [sodium arsenite results in increased abundance of Arsenic] which results in decreased expression of C1ORF21 mRNA (PMID 39836092)
- [[sodium arsenite results in increased abundance of Arsenic] co-treated with [manganese chloride results in increased abundance of Manganese]] results in increased expression of C1ORF74 mRNA (PMID 39836092)
- [sodium arsenite results in increased abundance of Arsenic] which results in increased expression of C1ORF74 mRNA (PMID 39836092)
- [[sodium arsenite results in increased abundance of Arsenic] co-treated with [manganese chloride results in increased abundance of Manganese]] results in increased expression of C1QBP mRNA (PMID 39836092)
- [sodium arsenite results in increased abundance of Arsenic] which results in increased expression of C1QBP mRNA (PMID 39836092)
- [sodium arsenite results in increased abundance of Arsenic] which results in decreased expression of C1QL1 mRNA (PMID 39836092)
- [[sodium arsenite results in increased abundance of Arsenic] co-treated with [manganese chloride results in increased abundance of Manganese]] results in decreased expression of C1QL4 mRNA (PMID 39836092)
- [sodium arsenite results in increased abundance of Arsenic] which results in decreased expression of C1QL4 mRNA (PMID 39836092)
- [[sodium arsenite results in increased abundance of Arsenic] co-treated with [manganese chloride results in increased abundance of Manganese]] results in decreased expression of C1QTNF6 mRNA (PMID 39836092)
- [sodium arsenite results in increased abundance of Arsenic] which results in decreased expression of C1QTNF6 mRNA (PMID 39836092)
- [[sodium arsenite results in increased abundance of Arsenic] co-treated with [manganese chloride results in increased abundance of Manganese]] results in decreased expression of C1RL mRNA (PMID 39836092)
- [sodium arsenite results in increased abundance of Arsenic] which results in decreased expression of C1RL mRNA (PMID 39836092)
- [sodium arsenate results in increased abundance of Arsenic] which results in decreased expression of C2CD4B mRNA (PMID 32525701)
- [sodium arsenite results in increased abundance of Arsenic] which results in decreased expression of C2CD5 mRNA (PMID 39836092)
- [[sodium arsenite results in increased abundance of Arsenic] co-treated with [manganese chloride results in increased abundance of Manganese]] results in increased expression of C2ORF42 mRNA (PMID 39836092)
- [sodium arsenite results in increased abundance of Arsenic] which results in increased expression of C2ORF42 mRNA (PMID 39836092)
- [sodium arsenate results in increased abundance of Arsenic] which results in decreased expression of C2ORF76 mRNA (PMID 32525701)
- [sodium arsenite results in increased abundance of Arsenic] which results in decreased expression of C3ORF52 mRNA (PMID 39836092)
- [sodium arsenate results in increased abundance of Arsenic] which results in decreased expression of C5 mRNA (PMID 32525701)
- [[sodium arsenite results in increased abundance of Arsenic] co-treated with [manganese chloride results in increased abundance of Manganese]] results in decreased expression of C5ORF24 mRNA (PMID 39836092)
- [sodium arsenite results in increased abundance of Arsenic] which results in decreased expression of C5ORF24 mRNA (PMID 39836092)
- [sodium arsenate results in increased abundance of Arsenic] which results in decreased expression of C5ORF46 mRNA (PMID 32525701)
- [[sodium arsenite results in increased abundance of Arsenic] co-treated with [manganese chloride results in increased abundance of Manganese]] results in decreased expression of C6ORF120 mRNA (PMID 39836092)
- [[sodium arsenite results in increased abundance of Arsenic] co-treated with [manganese chloride results in increased abundance of Manganese]] results in increased expression of C6ORF132 mRNA (PMID 39836092)
- [sodium arsenite results in increased abundance of Arsenic] which results in decreased expression of C6ORF136 mRNA (PMID 39836092)
- [sodium arsenate results in increased abundance of Arsenic] which results in decreased expression of C6ORF15 mRNA (PMID 32525701)
- [sodium arsenate results in increased abundance of Arsenic] which results in decreased expression of C6ORF52 mRNA (PMID 32525701)
- [Arsenic results in increased abundance of Cacodylic Acid] which affects the expression of C7 mRNA (PMID 28793237)
- [[sodium arsenite results in increased abundance of Arsenic] co-treated with [manganese chloride results in increased abundance of Manganese]] results in increased expression of C8ORF33 mRNA (PMID 39836092)
- [sodium arsenite results in increased abundance of Arsenic] which results in increased expression of C8ORF33 mRNA (PMID 39836092)
- [Arsenic results in increased abundance of Cacodylic Acid] which affects the expression of C9 mRNA (PMID 28793237)
- [sodium arsenite results in increased abundance of Arsenic] which results in increased expression of C9ORF78 mRNA (PMID 39836092)
- [[sodium arsenite results in increased abundance of Arsenic] co-treated with [manganese chloride results in increased abundance of Manganese]] results in decreased expression of CAAP1 mRNA (PMID 39836092)
- [sodium arsenite results in increased abundance of Arsenic] which results in decreased expression of CABIN1 mRNA (PMID 39836092)
- [sodium arsenite results in increased abundance of Arsenic] which results in decreased expression of CABLES2 mRNA (PMID 39836092)
- [sodium arsenite results in increased abundance of Arsenic] which results in increased expression of CACFD1 mRNA (PMID 39836092)
- [[sodium arsenite results in increased abundance of Arsenic] co-treated with [manganese chloride results in increased abundance of Manganese]] results in increased expression of CACNB1 mRNA (PMID 39836092)
- [sodium arsenite results in increased abundance of Arsenic] which results in increased expression of CACNB1 mRNA (PMID 39836092)
- [[sodium arsenite results in increased abundance of Arsenic] co-treated with [manganese chloride results in increased abundance of Manganese]] results in decreased expression of CACNG4 mRNA (PMID 39836092)
- [sodium arsenite results in increased abundance of Arsenic] which results in decreased expression of CACNG4 mRNA (PMID 39836092)
- [sodium arsenite results in increased abundance of Arsenic] which results in increased expression of CACUL1 mRNA (PMID 39836092)
- [sodium arsenate results in increased abundance of Arsenic] which results in increased expression of CACYBP mRNA (PMID 32525701)
- [[sodium arsenite results in increased abundance of Arsenic] co-treated with [manganese chloride results in increased abundance of Manganese]] results in increased expression of CACYBP mRNA (PMID 39836092)
- [sodium arsenite results in increased abundance of Arsenic] which results in increased expression of CACYBP mRNA (PMID 39836092)
- [sodium arsenate results in increased abundance of Arsenic] which results in increased expression of CACYBPP2 mRNA (PMID 32525701)
- [sodium arsenite results in increased abundance of Arsenic] which results in decreased expression of CAD mRNA (PMID 39836092)
- CADM1 mRNA results in increased susceptibility to Arsenic (PMID 17976673)
- [sodium arsenite results in increased abundance of Arsenic] which results in decreased expression of CADM1 mRNA (PMID 39836092)
- [[sodium arsenite results in increased abundance of Arsenic] co-treated with [manganese chloride results in increased abundance of Manganese]] results in increased expression of CADM4 mRNA (PMID 39836092)
- [sodium arsenite results in increased abundance of Arsenic] which results in increased expression of CADM4 mRNA (PMID 39836092)
- [sodium arsenate results in increased abundance of Arsenic] which results in decreased expression of CALB2 mRNA (PMID 32525701)
- [[sodium arsenite results in increased abundance of Arsenic] co-treated with [manganese chloride results in increased abundance of Manganese]] results in decreased expression of CALCOCO1 mRNA (PMID 39836092)
- [sodium arsenite results in increased abundance of Arsenic] which results in decreased expression of CALCOCO1 mRNA (PMID 39836092)
- [[sodium arsenite results in increased abundance of Arsenic] co-treated with [manganese chloride results in increased abundance of Manganese]] results in increased expression of CALD1 mRNA (PMID 39836092)
- [sodium arsenite results in increased abundance of Arsenic] which results in increased expression of CALD1 mRNA (PMID 39836092)
- [[sodium arsenite results in increased abundance of Arsenic] co-treated with [manganese chloride results in increased abundance of Manganese]] results in increased expression of CALHM2 mRNA (PMID 39836092)
- [sodium arsenite results in increased abundance of Arsenic] which results in increased expression of CALM1 mRNA (PMID 39836092)
- [sodium arsenite results in increased abundance of Arsenic] which results in decreased expression of CALM3 mRNA (PMID 39836092)
- [sodium arsenate results in increased abundance of Arsenic] which results in decreased expression of CALML3 mRNA (PMID 32525701)
- [sodium arsenate results in increased abundance of Arsenic] which results in decreased expression of CALML5 mRNA (PMID 32525701)
- [sodium arsenite results in increased abundance of Arsenic] which results in decreased expression of CAMK1 mRNA (PMID 39836092)
- [Arsenic co-treated with Iron] results in increased expression of CAMK2D mRNA (PMID 31739468)
- [sodium arsenite results in increased abundance of Arsenic] which results in decreased expression of CAMKK2 mRNA (PMID 39836092)
- [[sodium arsenite results in increased abundance of Arsenic] co-treated with [manganese chloride results in increased abundance of Manganese]] results in increased expression of CAMLG mRNA (PMID 39836092)
- [sodium arsenite results in increased abundance of Arsenic] which results in increased expression of CAMLG mRNA (PMID 39836092)
- [[sodium arsenite results in increased abundance of Arsenic] co-treated with [manganese chloride results in increased abundance of Manganese]] results in increased expression of CAMSAP1 mRNA (PMID 39836092)
- CAPG mRNA results in decreased susceptibility to Arsenic (PMID 17976673)
- [sodium arsenite results in increased abundance of Arsenic] promotes the reaction [[Calcium results in increased cleavage of CAPN1 protein] which results in increased degradation of CAPN1 protein] (PMID 31398423)
- [sodium arsenite results in increased abundance of Arsenic] which results in increased cleavage of and results in increased degradation of CAPN1 protein (PMID 31398423)
- [sodium arsenite results in increased abundance of Arsenic] which results in increased cleavage of CAPN1 protein (PMID 31398423)
- [sodium arsenite results in increased abundance of Arsenic] which results in increased expression of CAPN1 mRNA (PMID 31398423)
- CAPN10 gene SNP affects the susceptibility to Arsenic (PMID 23349674)
- [sodium arsenite results in increased abundance of Arsenic] which results in decreased expression of CAPRIN2 mRNA (PMID 39836092)
- [[sodium arsenite results in increased abundance of Arsenic] co-treated with [manganese chloride results in increased abundance of Manganese]] results in decreased expression of CARD10 mRNA (PMID 39836092)
- [sodium arsenate results in increased abundance of Arsenic] which results in decreased expression of CARD18 mRNA (PMID 32525701)
- [[sodium arsenite results in increased abundance of Arsenic] co-treated with [manganese chloride results in increased abundance of Manganese]] results in decreased expression of CARMIL1 mRNA (PMID 39836092)
- [sodium arsenite results in increased abundance of Arsenic] which results in decreased expression of CARMIL1 mRNA (PMID 39836092)
- [sodium arsenite results in increased abundance of Arsenic] which results in decreased expression of CARS2 mRNA (PMID 39836092)
- [sodium arsenate results in increased abundance of Arsenic] which results in decreased expression of CASC15 mRNA (PMID 32525701)
- [[sodium arsenite results in increased abundance of Arsenic] co-treated with [manganese chloride results in increased abundance of Manganese]] results in decreased expression of CASK mRNA (PMID 39836092)
- [sodium arsenite results in increased abundance of Arsenic] which results in decreased expression of CASK mRNA (PMID 39836092)
- [sodium arsenite results in increased abundance of Arsenic] which results in decreased expression of CASKIN2 mRNA (PMID 39836092)
- MIR425 inhibits the reaction [[sodium arsenite results in increased abundance of Arsenic] which results in increased cleavage of CASP1 protein] (PMID 38056122)
- [sodium arsenate results in increased abundance of Arsenic] which results in decreased expression of CASP1 mRNA (PMID 32525701)
- [[ABT-737 co-treated with Benzo(a)pyrene] co-treated with [sodium arsenite results in increased abundance of Arsenic]] results in decreased cleavage of CASP3 protein (PMID 32802178)
- MCL1 protein affects the reaction [[[ABT-737 co-treated with Benzo(a)pyrene] co-treated with [sodium arsenite results in increased abundance of Arsenic]] results in decreased cleavage of CASP3 protein] (PMID 32802178)
- MCL1 protein inhibits the reaction [Sirolimus inhibits the reaction [[[ABT-737 co-treated with Benzo(a)pyrene] co-treated with [sodium arsenite results in increased abundance of Arsenic]] results in decreased cleavage of CASP3 protein]] (PMID 32802178)
- MCL1 protein inhibits the reaction [Wortmannin inhibits the reaction [[[ABT-737 co-treated with Benzo(a)pyrene] co-treated with [sodium arsenite results in increased abundance of Arsenic]] results in decreased cleavage of CASP3 protein]] (PMID 32802178)
- MCL1 protein promotes the reaction [[[ABT-737 co-treated with Benzo(a)pyrene] co-treated with [sodium arsenite results in increased abundance of Arsenic]] results in decreased cleavage of CASP3 protein] (PMID 32802178)
- NFE2L1 protein alternative form inhibits the reaction [[sodium arsenite results in increased abundance of Arsenic] which results in increased cleavage of CASP3 protein] (PMID 32188015)
- [Palmitic Acid co-treated with Arsenic] affects the expression of CASP3 mRNA (PMID 33736254)
- Sirolimus inhibits the reaction [[[ABT-737 co-treated with Benzo(a)pyrene] co-treated with [sodium arsenite results in increased abundance of Arsenic]] results in decreased cleavage of CASP3 protein] (PMID 32802178)
- [sodium arsenite results in increased abundance of Arsenic] which results in increased cleavage of CASP3 protein (PMID 32188015, 33921748, 38056122)
- USP7 protein affects the reaction [[[ABT-737 co-treated with Benzo(a)pyrene] co-treated with [sodium arsenite results in increased abundance of Arsenic]] results in decreased cleavage of CASP3 protein] (PMID 32802178)
- Wortmannin inhibits the reaction [[[ABT-737 co-treated with Benzo(a)pyrene] co-treated with [sodium arsenite results in increased abundance of Arsenic]] results in decreased cleavage of CASP3 protein] (PMID 32802178)
- [[sodium arsenite results in increased abundance of Arsenic] co-treated with [manganese chloride results in increased abundance of Manganese]] results in increased expression of CASP4 mRNA (PMID 39836092)
- [sodium arsenite results in increased abundance of Arsenic] which results in increased expression of CASP4 mRNA (PMID 39836092)
- [Arsenic co-treated with Fluorides] results in decreased expression of CASP6 mRNA (PMID 19962721)
- [[sodium arsenite results in increased abundance of Arsenic] co-treated with [manganese chloride results in increased abundance of Manganese]] results in increased expression of CASP8 mRNA (PMID 39836092)
- [sodium arsenite results in increased abundance of Arsenic] which results in increased cleavage of CASP8 protein (PMID 33921748)
- [sodium arsenite results in increased abundance of Arsenic] which results in increased expression of CASP8 mRNA (PMID 39836092)
- [sodium arsenite results in increased abundance of Arsenic] which results in increased cleavage of CASP9 protein (PMID 33921748)
- [sodium arsenite results in increased abundance of Arsenic] which results in increased expression of CAST protein (PMID 31398423)
- [sodium arsenate results in increased abundance of Arsenic] which results in decreased expression of CASTOR1 mRNA (PMID 32525701)
- [[sodium arsenite results in increased abundance of Arsenic] co-treated with [manganese chloride results in increased abundance of Manganese]] results in increased expression of CASZ1 mRNA (PMID 39836092)
- [sodium arsenite results in increased abundance of Arsenic] which results in increased expression of CASZ1 mRNA (PMID 39836092)
- Arsenic promotes the reaction [Selenium results in increased expression of CAT protein] (PMID 20478284)
- CAT gene polymorphism results in increased susceptibility to Arsenic (PMID 14580687)
- CAT protein inhibits the reaction [Arsenic promotes the reaction [Humic Substances results in decreased activity of PLG protein]] (PMID 11419606)
- CAT protein inhibits the reaction [[Arsenic results in increased abundance of Reactive Oxygen Species] which results in increased expression of HIF1A protein] (PMID 21687637)
- CAT protein inhibits the reaction [[[Arsenic results in increased abundance of Reactive Oxygen Species] which results in increased expression of HIF1A protein] which results in increased expression of VEGFA mRNA] (PMID 21687637)
- CAT protein inhibits the reaction [[Arsenic results in increased abundance of Reactive Oxygen Species] which results in increased phosphorylation of and results in increased activity of MAPK1 protein] (PMID 21687637)
- CAT protein inhibits the reaction [[Arsenic results in increased abundance of Reactive Oxygen Species] which results in increased phosphorylation of and results in increased activity of MAPK3 protein] (PMID 21687637)
- CAT protein inhibits the reaction [Arsenic results in increased expression of and results in increased activity of CTNNB1 protein] (PMID 22552367)
- [Palmitic Acid co-treated with Arsenic] affects the expression of CAT mRNA (PMID 33736254)
- [sodium arsenate results in increased abundance of Arsenic] which results in decreased expression of CATSPER2P1 mRNA (PMID 32525701)
- [sodium arsenite results in increased abundance of Arsenic] which results in decreased expression of CAV1 mRNA (PMID 39836092)
